Possible involvement of the complement system (CS) in the recruitment of neutrophils and the formation of NETs in Alzheimer's disease
Neutrophil Extracellular Traps: A Perspective of Neuroinflammation and Complement Activation in Alzheimer’s Disease. Gabriela Canalli Kretzschmar, et al. Front Mol Biosci. 2021;8:630869. PMC8060499, F1

Possible involvement of the complement system (CS) in the recruitment of neutrophils and the formation of NETs in Alzheimer's disease. When the blood-brain barrier (BBB) is intact, most complement molecules do not pass through it but can be produced constitutively by brain cells. In AD, the BBB is compromised, facilitating the passage of complement elements, among other pro-inflammatory elements (). Aβ plaques are recognized as DAMPs by CS components and other innate immunity receptors, leading to the activation of BBB endothelial cells. They up-regulate ICAM-1 adhesion molecules, allowing neutrophils to adhere and interact with LFA-1, invading the cerebral parenchyma (). There the neutrophils worsen neuroinflammation, performing NET extrusion. In this context, the CS may be involved trough: (1) C1q binding to the Aβ plates, activating the classical complement pathway; (2a) CR1 (CR1*A) molecules present in the neutrophil membrane, that recognize the Aβ plates opsonized with C3b fragments, preferentially leading to NET extrusion; (2b) soluble CR1 formed by non-functional isoforms (CR1*B) that do not inhibit the CS (3) Potent anaphylatoxins such as C5a, which recruit neutrophils from the periphery to the Aβ plaque, being recognized by C5aR1 neutrophil receptors, promoting the release of NETs. Although other elements of the inflammatory reaction do occur, in this figure, we focus on elements of the CS discussed throughout this study. The complement cascades’ reactions were not represented due to space and number of elements participating in the pathways. The role of cytokines and endothelial adhesion molecules in neutrophil recruitment for Aβ plaques was extensively reviewed by ICAM-1- Intercellular adhesion molecule 1; LFA-1- Lymphocyte function-associated antigen 1; NET- extracellular neutrophil traps; CS- complement system; C1q- complement component 1q; CR1- complement receptor 1; C3b- complement component 3b; C5a- complement component 5a; C5aR1- complement component 5a receptor. This figure was created with BioRender.com.

Candidate Homo sapiens genes, from OCR of the figure and alias matching: CS, ICAM1, CR1
